MNXR109719: R05622

Reaction: H(+) + benzoate + O2 + NADPH = NADP(+) + (1R,6S)-1,6-dihydroxycyclohexa-2,4-diene-1-carboxylate
Mass and charge balanced.
EC numbers: 1.14.12.10 (benzoate 1,2-dioxygenase)

The same reaction in each source database:
- KEGG R05622: Benzoate + NADPH + H+ + Oxygen <=> (1R,6S)-1,6-Dihydroxycyclohexa-2,4-diene-1-carboxylate + NADP+
- ModelSEED rxn03898 (R05622): NADPH + O2 + H+ + Benzoate = NADP + cis-1,2-dihydroxybenzoate
- VMH BZ12DOXy: Nicotinamide adenine dinucleotide phosphate - reduced + O2 + h + benzoate => Nicotinamide adenine dinucleotide phosphate + cis-1,2-dihydroxycyclohexa-3,5-diene-1-carboxylate
